# TNFRSF13C-TNFSF13B complex

Organism: Homo sapiens
Source: CORUM
Cell line: BJAB B cells
Purification: enzyme linked immunosorbent assay
Reference: PMID 11509692

The trimeric ligand BAFF (TNFSF13B) binds with high affinity to three BAFFR (TNFRSF13C) receptors (PMID: 31380267). BAFFR does not interact with any other TNF ligand, indicating that BAFFR is the principal receptor for BAFF-mediated mature B cell survival. Binding of BAFF to BAFFR stimulates B cell proliferation.

Subunits (2):
- TNFRSF13C (TNF receptor superfamily member 13C): Tumor necrosis factor receptor superfamily member 13C
- TNFSF13B (TNF superfamily member 13b): Tumor necrosis factor ligand superfamily member 13B

Synonyms: BAFF-BAFFR complex
Functions: tumor necrosis factor receptor superfamily complex; tumor necrosis factor receptor activity; regulation of B cell proliferation; tumor necrosis factor-mediated signaling pathway
Disease: BAFF regulates homeostasis of peripheral B cells and is elevated in the circulation of patients with autoimmune diseases such as systemic lupus erythematosus (PMID: 30524439).
Drugs: Belimumab is a recombinant, fully human IgG-l monoclonal antibody that is approved for the treatment of systemic lupus erythematosus. Belimumab binds to the soluble and membrane-bound form of BAFF in U937 cells, which subsequently inhibits BAFF's interaction with its receptors expressed on immune cells (PMID: 30524439).
